Organism: Shigella boydii serotype 18 (strain CDC 3083-94 / BS512)

Sub-pathway: N-acetyl-alpha-D-glucosamine 1-phosphate from alpha-D-glucosamine 6-phosphate (route II)
Step 2 of 2: Bifunctional protein GlmU, gene glmU (SbBS512_E4191), UniProt B2TUP5, EC 2.7.7.23, 2.3.1.157
  alpha-D-glucosamine 1-phosphate + acetyl-CoA = N-acetyl-alpha-D-glucosamine 1-phosphate + CoA + H(+) [RHEA:13725]
  N-acetyl-alpha-D-glucosamine 1-phosphate + UTP + H(+) = UDP-N-acetyl-alpha-D-glucosamine + diphosphate [RHEA:13509]
  Cofactors: Mg(2+)
  Location: Cytoplasm
  Function: Catalyzes the last two sequential reactions in the de novo biosynthetic pathway for UDP-N-acetylglucosamine (UDP-GlcNAc). The C-terminal domain catalyzes the transfer of acetyl group from acetyl coenzyme A to glucosamine-1-phosphate (GlcN-1-P) to produce N-acetylglucosamine-1-phosphate (GlcNAc-1-P), which is converted into UDP-GlcNAc by the transfer of uridine 5-monophosphate (from uridine 5-triphosphate), a reaction catalyzed by the N-terminal domain.
  Evidence for the pathway: by sequence model

Sub-pathway: UDP-N-acetyl-alpha-D-glucosamine from N-acetyl-alpha-D-glucosamine 1-phosphate
Step 1 of 1: Bifunctional protein GlmU, gene glmU (SbBS512_E4191), UniProt B2TUP5, EC 2.7.7.23, 2.3.1.157
  alpha-D-glucosamine 1-phosphate + acetyl-CoA = N-acetyl-alpha-D-glucosamine 1-phosphate + CoA + H(+) [RHEA:13725]
  N-acetyl-alpha-D-glucosamine 1-phosphate + UTP + H(+) = UDP-N-acetyl-alpha-D-glucosamine + diphosphate [RHEA:13509]
  Cofactors: Mg(2+)
  Location: Cytoplasm
  Function: Catalyzes the last two sequential reactions in the de novo biosynthetic pathway for UDP-N-acetylglucosamine (UDP-GlcNAc). The C-terminal domain catalyzes the transfer of acetyl group from acetyl coenzyme A to glucosamine-1-phosphate (GlcN-1-P) to produce N-acetylglucosamine-1-phosphate (GlcNAc-1-P), which is converted into UDP-GlcNAc by the transfer of uridine 5-monophosphate (from uridine 5-triphosphate), a reaction catalyzed by the N-terminal domain.
  Evidence for the pathway: by sequence model

Pathway: UDP-N-acetyl-alpha-D-glucosamine biosynthesis (nucleotide-sugar biosynthesis) in Shigella boydii serotype 18 (strain CDC 3083-94 / BS512).
